# ROCK group

Organism: Bos taurus
Source: Phospho.ELM

Substrates and sites (1):
- NEFL (neurofilament light chain): S27 RYVETPRVHISSVRSGYSTAR; S58 SSSLSVRRSYSSSSGSLMPSL; PMID 9571164
